Pathway: L-methionine biosynthesis via salvage pathway
Organism: Vanderwaltozyma polyspora (strain ATCC 22028 / DSM 70294 / BCRC 21397 / CBS 2163 / NBRC 10782 / NRRL Y-8283 / UCD 57-17) (Kluyveromyces polysporus)

Class: Amino-acid biosynthesis

Sub-pathway: L-methionine from S-methyl-5-thio-alpha-D-ribose 1-phosphate
Step 1 of 6: Methylthioribose-1-phosphate isomerase, gene MRI1, UniProt A7TSA5, EC 5.3.1.23
  5-(methylsulfanyl)-alpha-D-ribose 1-phosphate = 5-(methylsulfanyl)-D-ribulose 1-phosphate [RHEA:19989]
  Location: Cytoplasm. Nucleus
  Function: Catalyzes the interconversion of methylthioribose-1-phosphate (MTR-1-P) into methylthioribulose-1-phosphate (MTRu-1-P).
  Evidence for the pathway: by sequence model
Step 2 of 6: Methylthioribulose-1-phosphate dehydratase, gene MDE1, UniProt A7TET7, EC 4.2.1.109
  5-(methylsulfanyl)-D-ribulose 1-phosphate = 5-methylsulfanyl-2,3-dioxopentyl phosphate + H2O [RHEA:15549]
  Cofactors: Zn(2+)
  Location: Cytoplasm
  Evidence for the pathway: by sequence model
Step 3 of 6: Enolase-phosphatase E1, gene UTR4, UniProt A7TN25, EC 3.1.3.77
  5-methylsulfanyl-2,3-dioxopentyl phosphate + H2O = 1,2-dihydroxy-5-(methylsulfanyl)pent-1-en-3-one + phosphate [RHEA:21700]
  Cofactors: Mg(2+)
  Location: Cytoplasm. Nucleus
  Evidence for the pathway: by sequence model
Step 4 of 6: Enolase-phosphatase E1, gene UTR4, UniProt A7TN25, EC 3.1.3.77
  5-methylsulfanyl-2,3-dioxopentyl phosphate + H2O = 1,2-dihydroxy-5-(methylsulfanyl)pent-1-en-3-one + phosphate [RHEA:21700]
  Cofactors: Mg(2+)
  Location: Cytoplasm. Nucleus
  Evidence for the pathway: by sequence model
